Proposed model for Thbs1 as a novel regulator for lipid metabolism in the liver
Thrombospondin 1 improves hepatic steatosis in diet-induced insulin-resistant mice and is associated with hepatic fat content in humans. Jinyun Bai, et al. EBioMedicine. 2020 Jul;57:102849. PMC7317187, F6

The proposed model for Thbs1 as a novel regulator for lipid metabolism in the liver. Serum Thbs1 levels are increased in humans of NAFLD, and decreased after liver-fat-lowering intervention. Pharmacologically administration of Thbs1 improves hepatic steatosis in diet-induced obese mice. The Thbs1-CD36 axis may represent a novel molecular mechanism by which extracellular glycoprotein regulates intracellular metabolic pathway. These findings suggest that Thbs1 acts as a novel metabolic regulator with the therapeutic potential for treating hepatic steatosis via inhibiting hepatic de novo lipogenesis.

Text mining of the figure suggests these Mus musculus genes: Thbs1, Fas, Scd1
